Reactions and enzymes of one metabolic pathway
- sulfoquinovose isomerase (EC 5.3.1.31) [Escherichia coli K-12 yihS]: beta-sulfoquinovose = 6-deoxy-6-sulfo-D-fructose
   note: natural substrates
   ids: MetaCyc RXN-15296; BRENDA BR51061,BS429403
- sulfofructose kinase (EC 2.7.1.184) [Escherichia coli K-12 yihV]: ATP + 6-deoxy-6-sulfo-D-fructose = ADP + 6-deoxy-6-sulfo-D-fructose 1-phosphate
   note: natural substrates
   ids: MetaCyc RXN-15297; BRENDA BR51047
- sulfofructosephosphate aldolase (EC 4.1.2.57) [Escherichia coli K-12 yihT]: 6-Deoxy-6-sulfo-D-fructose 1-phosphate <=> Glycerone phosphate + (2S)-3-Sulfolactaldehyde
   note: natural substrates
   ids: MetaCyc RXN-15298
- 3-sulfolactaldehyde dehydrogenase (EC 1.2.1.97): (2S)-3-sulfolactaldehyde + NADP+ + H2O = (2S)-3-sulfolactate + NADPH + H+
   note: natural substrates
   ids: MetaCyc RXN-17101; BRENDA BR51482
- 3-sulfolactaldehyde dehydrogenase (EC 1.2.1.97): (2S)-3-sulfolactaldehyde + NAD+ + H2O = (2S)-3-sulfolactate + NADH + H+
   note: natural substrates
   ids: MetaCyc RXN-17101_WOP; BRENDA BR51482_WOP
- no enzyme assigned: (2S)-3-sulfolactate = (2S)-3-sulfolactate
   note: natural substrates
   ids: MetaCyc TRANS-RXN-446
Gene names in square brackets are Swiss-Prot proteins with that EC number.

Pathway: sulfoquinovose degradation VI (MetaCyc pathway; reactions matched in BKMS-react)